# Raubasine (DCF)
KEGG drug D08470
Also called: Ajmalicine; Lamuran (TN)

[Properties]
- Formula: C21H24N2O3
- Exact mass: 352.1787
- Mol weight: 352.43

[Efficacy]
- Vasodilator

[Comment]
- Same as: C09024

[Cross-references]
- CAS: 483-04-5
- PubChem: 96025156
- ChEBI: 2524
- PDB-CCD: AJN[PDBj]
- LigandBox: D08470
- NIKKAJI: J13.108C
